Increased Kisspeptin levels in anteroventral periventricular nucleus (AVPV) leads to Decreased, Gonadotropins
Key event relationship 2627, AOP-Wiki
Upstream event: Increased Kisspeptin levels in anteroventral periventricular nucleus (AVPV)
Downstream event: Decreased, Gonadotropins

Taxa (evidence): rodents (high), mammals (high), fish (low)
Life stages: Adult, reproductively mature (high), Juvenile (high)
Sex: Male (high), Female (high)

Part of:
- Estrogen Receptor Alpha Agonism leads to Impaired Reproduction (AOP 445)

Description:
Kisspeptins are a family of peptide hormones with varying amino acid lengths derived from the KISS1 gene & neurons (Nejad et al., 2017). Breakthrough research in the 2000s has shown that kisspeptins play a large role in the hypothalamic-pituitary-gonadal axis with gonadotropin circulation(Alcin et al., 2013). As Kisspeptins are natural ligands for G-protein-coupled receptor-54 (GPR-54), a nuclear receptor located on gonadotropin-releasing hormone(GnRH) neurons in the pituitary, exposures from kisspeptins would result in the activation of GnRH neurons and increase of gonadotropins(Clarke et al., 2009). As Kisspeptins play a large role in gonadotropin signaling, we believe that changes in kisspeptin signaling also leads to decreased overall gonadotropins through negative feedback loop mechanisms.

Evidence collection:
The majority of papers used in evidence supporting the key event relationship were found through AbstractSifter, a Microsoft Excel-based application that extracts papers from PubMed. AbstractSifter ranks abstracts based on their relevance through key search and filter terms. Initial papers were found through the search engine, Google Scholar, utilizing the search terms “Kisspeptin” and “estrogen”. This search yielded 11600 search results but only papers found on the first page of results were further examined. These papers were used to help curate search and filter terms used in Abstract Sifter. An additional search using CSU Long Beach’s One Search engine with key terms “GPR54” and “Kisspeptin” was also done in support of further curating search and filter terms for Abstractsifter. In this search, 3395 papers were initially found and only papers on the first page of the search were initially read. In AbstractSifter, 2 different searches were done to curate a subset of 71 papers. Search terms for the 2 searches included “kisspeptin AND GPR54” and “danio rerio AND kisspeptin” which yielded an initial set of 521 and 60 results respectively. Filter terms for the 2 searches included “estr AND LH” and “estr” which yielded 58 and 13 papers. Additional sources used towards the weight of evidence were found through sources in papers curated in the AbstractSifter search.

Weight of evidence:
Concordance Table available here: ERalpha_Kisspeptin_Gonadotropin_CT

Biological plausibility:
As Kisspeptins are natural ligands for G-protein-coupled receptor-54 (GPR-54), a nuclear receptor located on gonadotropin-releasing hormone(GnRH) neurons in the pituitary, exposures from kisspeptins would result in the activation of GnRH neurons and increase of gonadotropins(Clarke et al., 2009).

Empirical evidence:
-
Dose concordance
-
At 0.5, 5, and 50 nM of kisspeptin-10, control mice did not experience a significant increase in GnRH released. At 500 nM of kisspeptin-10, control mice saw a significant increase in GnRH released in controls (D’Angelmont de Tassigny et al., 2008).
-
Infusion of kisspeptin-54 in human males at rates above 0.25 pmol/kg*min resulted in a significant increase in mean LH and FSH over time (Dhillo et al., 2005) with dose dependence occurring up to 12 pmol/kg*min. At 0.125 pmol/kg*min, human males did not experience a significant increase in LH.
-
When exposed to 10^-14 M of Kisspeptin-10, primary pituitary cell cultures did not experience a significant increase in LH secretion. However beginning at 10^-12 M of kisspeptin-10, there is a dose-dependent significant increase in LH secretion (Luque et al., 2011).
-
Temporal concordance
-
When exposed continuously to kisspeptin-10 50 nM, control mice saw a significant increase in GnRH released after an hour of being exposed (D’Angelmont de Tassigny et al., 2008).
-
Human males received a 90 minute IV infusion of kisspeptin-54(4 pmol/kg*min). There was a significant increase in LH 30 minutes into the infusion (Dhillo et al., 2005).
-
When adult male sea bass are exposed to sea bass Kiss-2, there is a significant increase of LH and FSH beginning at 120 and 60 minutes post-injection. For Kiss-1, there is a significant increase of LH beginning at 120 minutes (Felipe et al., 2008).
-
Adult Wistar male rats exposed to sea bass Kiss-1(100pmol i.c.v.) begin to experience a significant increase in LH and FSH at 15 and 30 minutes post-injection. When exposed to sea bass Kiss-2(100pmol i.c.v), the same rats only experience a significant increase in LH 15 minutes post-injection before returning to basal levels. When injected i.p.(15 ug) Instead of i.c.v., adult male rats only experience a significant increase in LH with Kiss-1 15 minutes post-injection (Felipe et al., 2008).
-
In human females after receiving a kisspeptin-54 injection, a significant increase in kisspeptin-54 can be seen 60 minutes post-injection. A significant increase in FSH and LH can be seen after 240 and 180 minutes (Jayasena et al., 2014).
-
With E2-primed OVX rats, a significant increase in plasma LH can be seen 1-hour post-human metastin injection (Kinoshita et al., 2005).

Uncertainties and inconsistencies:
In the literature reviewed so far, there has been no uncertainities or inconsistencies.

Known modulating factors:
Modulating factors haven’t been evaluated yet.

Quantitative understanding:
Quantitative understanding is shown below.

Response-response relationship:
Dose concordance evidence above demonstrates a response-response relationship where lower doses of kisspeptin don’t elicit changes in LH/FSH levels.

Time scale:
At 300 plasma kisspeptin-IR(pmol/L), plasma LH levels reach a plateau where concentrations above this do not change LH levels. From 0 to 300 plasma kisspeptin-IR(pmol/L), there is an exponential increase in plasma LH levels(Dhillo et al., 2005).

Feedback loops:
ERα and kisspeptins are involved with gonadotropin circulation within the body. It is well known that gonadotropins have both a negative and positive feedback loop depending on the circumstances. In females under proper reproductive conditions, estrogen induces positive feedback for ovulation. Under all other circumstances in females and males, estrogen induces negative feedback action to regulate levels of gonadotropins.

Taxonomic applicability:
-
Taxonomic Applicability:
-
The understanding of kisspeptins on the hypothalamus-gonadotropin- pituitary axis comes largely from rodent and mammal studies. However, there have been more studies recently in other species such as fish to determine if applicability is present which it has shown(Felip et al., 2008).
-
Sex Applicability:
-
Kisspeptins and its role on gonadotropin circulation is present in both males and females. However, there is sexual dimorphism in the expression of kisspeptin neurons within the hypothalamus due to positive feedback actions present in females particularly with reproduction.
-
Life Stage Applicability:
-
Kisspeptin and its relationship with gonadotropins does not seem to have major life stage-differences. However, with the role that gonadotropins play on reproduction, the applicability can be directed towards reproductively mature organisms and developing organisms.